RIPK3 (Homo sapiens): relations recorded in Comparative Toxicogenomics Database
Pathway Commons computed the links between genes from records about chemicals. Many just mean that two genes share a chemical or a treatment in the cited papers.

RIPK3 changes the state of PARP1 [PMID 25939952]; TP53 [PMID 25939952].
RIPK3 controls expression of CASP1 [PMID 34474091]; HMOX1 [PMID 34474091]; IL18 [PMID 34474091]; IL1B [PMID 34474091]; IL6 [PMID 34474091]; NFE2L2 [PMID 34474091]; NLRP3 [PMID 34474091]; NQO1 [PMID 34474091]; PPARA [PMID 34474091]; PYCARD [PMID 34474091]; TNF [PMID 34474091]; VEGFA [PMID 34474091].
RIPK3 has its expression controlled by NFATC4 [PMID 34474091]; NFE2L2 [PMID 30853489]; PPARA [PMID 19710929]; TNF [PMID 34523043].
RIPK3 has its state changed by PGAM5 [PMID 36273635]; SLC19A3 [PMID 25412314, 26528626]; SLC22A1 [PMID 25106415, 25412314]; SLC22A2 [PMID 19740083, 24001450, 25412314, 32305507]; SLC22A3 [PMID 21697722, 23562376, 25412314]; SLC47A1 [PMID 19172157, 22419765, 24001450, 25412314, 27871888]; SLC47A2 [PMID 22419765, 24001450, 25412314, 27871888]; TNF [PMID 34942311]; ZFP91 [PMID 34942311].
RIPK3 is affected by 2,2',4,4'-Tetrabromodiphenyl ether [PMID 37357614]; 5,7-dihydroxy-4'-methoxyflavone [PMID 36740148]; 8-Br-cAMP [PMID 22079614]; Arsenic [PMID 24525453, 25304211]; CGP 52608 [PMID 28238834]; SM-164 [PMID 34523043, 34942311]; all-trans-retinoic acid [PMID 33167477]; amosite asbestos [PMID 29626692]; benzo[a]pyrene [PMID 27901495]; bisphenol A [PMID 31601247]; butanal [PMID 26079696]; cadmium atom [PMID 37357614]; cadmium dichloride [PMID 33626375, 35844137]; captopril [PMID 35844137]; crocidolite asbestos [PMID 29626692]; ethanol [PMID 24946281, 26769846, 30853489, 34474091]; fingolimod hydrochloride [PMID 25939952]; fulvestrant [PMID 31601247]; gallic acid [PMID 30853489]; hydrogen peroxide [PMID 18951874]; metformin [PMID 25412314]; nickel atom [PMID 25583101]; oleic acid [PMID 36273635]; palmitoyl glycerol [PMID 37466199]; paracetamol [PMID 26690555, 27761495].
RIPK3 is affected by phenylephrine [PMID 31605733]; phenylpropanolamine [PMID 27756839]; pirinixic acid [PMID 19710929]; pterostilbene [PMID 34474091]; simvastatin [PMID 25412314]; tetrachloro-1,4-benzoquinone [PMID 30378427]; theophylline [PMID 18951874]; triclosan [PMID 34681664]; valproic acid [PMID 29154799].
RIPK3 is in a complex with RIPK1; RORA.